Reaction: ATP + N-Acylsphingosine <-> ADP + Ceramide 1-phosphate (SABIO-RK)

Escherichia coli: diacylglycerol kinase (EC 2.7.1.107), dgkA (P0ABN1). Source: Diglyceride kinase from Escherichia coli. Purification in organic solvent and some properties of the enzyme (PMID 218816).
  - ATP + N-Acylsphingosine => ADP + Ceramide 1-phosphate; rate law Michaelis-Menten; 37 °C; Km(N-Acylsphingosine) 0.00023 M, concentration(ATP) 0.005 M, concentration(unknown compound) 0.0057 mg/ml, Vmax 1.2e-05 mol s^-1 g^-1
Homo sapiens: ceramide kinase (EC 2.7.1.138), CERK (Q8TCT0). Source: Ceramide kinase, a novel lipid kinase. Molecular cloning and functional characterization (PMID 11956206).
  - N-Acylsphingosine + ATP => Ceramide 1-phosphate + ADP; rate law Michaelis-Menten; recombinant; pH 7.2, 30 °C; concentration(N-Acylsphingosine) 0 to 0.00088 M, specific enz. activity 1.138e-09 mol s^-1 g^-1, Km(N-Acylsphingosine) 0.000187 M
  - ATP + N-Acylsphingosine => Ceramide 1-phosphate + ADP; rate law Michaelis-Menten; recombinant; pH 7.2, 30 °C; Km(ATP) 3.2e-05 M, specific enz. activity 1.138e-09 mol s^-1 g^-1, concentration(N-Acylsphingosine) 0.00088 M
Homo sapiens: ceramide kinase (EC 2.7.1.138), CERK (Q8TCT0). Source: The formation of ceramide-1-phosphate during neutrophil phagocytosis and its role in liposome fusion (PMID 9837889).
  - ATP + N-Acylsphingosine => Ceramide 1-phosphate + ADP; tissue polymorphonuclear leukocyte; cofactor Ca2+; rate law Michaelis-Menten; pH 6.8, 30 °C; Vmax 1.367e-11 mol s^-1 g^-1, concentration(N-Acylsphingosine) 5e-06 M, concentration(ATP) 1e-08 to 0.01 M, concentration(Ca2+) 0.003 M, Km(ATP) 1.308e-05 M
Mus musculus: ceramide kinase (EC 2.7.1.138), Agk (Q9ESW4). Source: MuLK, a eukaryotic multi-substrate lipid kinase (PMID 15252046).
  - ATP + N-Acylsphingosine => ADP + Ceramide 1-phosphate; cofactor Mg2+; rate law Michaelis-Menten; recombinant; pH 7.2, 37 °C; Km(N-Acylsphingosine) 3.4e-05 M, concentration(ATP) 0.001 M, concentration(N-Acylsphingosine) 0 to 1 M, Vmax 6.167e-07 mol s^-1 g^-1, concentration(Mg2+) 0.005 M
  - ATP + N-Acylsphingosine => ADP + Ceramide 1-phosphate; activated by Cardiolipin; cofactor Mg2+; concentration(Cardiolipin) 8e-05 M, concentration(Mg2+) 0.005 M, concentration(ATP) 0.001 M, concentration(N-Acylsphingosine) 0.0008 M, Vmax 1.133e-06 mol s^-1 g^-1